# Primary ciliary dyskinesia
KEGG disease H00564
Category: Respiratory system disease

Primary ciliary dyskinesia (PCD) is an autosomal recessive disorder with recurrent oto-sinopulmonary infections, bronchiectasis, and infertility owing to impaired motile ciliary function. Alterations in the left-right organization of the internal organ positioning, which is caused by dysfunctional nodal cilia in early developmental stage, occur in approximately 50% of PCD patients and this combination is referred as Kartagener syndrome.

Genes:
(CILD1) DNAI1 (dynein axonemal intermediate chain 1)
(CILD2) DNAAF3 (dynein axonemal assembly factor 3)
(CILD3) DNAH5 (dynein axonemal heavy chain 5)
(CILD5) HYDIN (HYDIN axonemal central pair apparatus protein)
(CILD6) NME8 (NME/NM23 family member 8)
(CILD7) DNAH11 (dynein axonemal heavy chain 11)
(CILD9) DNAI2 (dynein axonemal intermediate chain 2)
(CILD10) DNAAF2 (dynein axonemal assembly factor 2)
(CILD11) RSPH4A (radial spoke head component 4A)
(CILD12) RSPH9 (radial spoke head component 9)
(CILD13) DNAAF1 (dynein axonemal assembly factor 1)
(CILD14) CCDC39 (coiled-coil domain 39 molecular ruler complex subunit)
(CILD15) CCDC40 (coiled-coil domain 40 molecular ruler complex subunit)
(CILD16) DNAL1 (dynein axonemal light chain 1)
(CILD17) CCDC103 (dynein axonemal assembly factor 19)
(CILD18) DNAAF5 (dynein axonemal assembly factor 5)
(CILD19) DNAAF11 (dynein axonemal assembly factor 11)
(CILD20) ODAD1 (outer dynein arm docking complex subunit 1)
(CILD21) DRC1 (dynein regulatory complex subunit 1)
(CILD22) ZMYND10 (zinc finger MYND-type containing 10)
(CILD23) ODAD2 (outer dynein arm docking complex subunit 2)
(CILD24) RSPH1 (radial spoke head component 1)
(CILD25) DNAAF4 (dynein axonemal assembly factor 4)
(CILD26) CFAP298 (cilia and flagella associated protein 298)
(CILD27) CCDC65 (dynein regulatory complex subunit 2)
(CILD28) SPAG1 (sperm associated antigen 1)
(CILD29) CCNO (cyclin O)
(CILD30) ODAD3 (outer dynein arm docking complex subunit 3)
(CILD32) RSPH3 (radial spoke head 3)
(CILD33) GAS8 (dynein regulatory complex subunit 4)
(CILD34) DNAJB13 (DnaJ heat shock protein family (Hsp40) member B13)
(CILD35) ODAD4 (outer dynein arm docking complex subunit 4)
(CILD36) DNAAF6 (dynein axonemal assembly factor 6)
(CILD37) DNAH1 (dynein axonemal heavy chain 1)
(CILD38) CFAP300 (cilia and flagella associated protein 300)
(CILD39) LRRC56 (leucine rich repeat containing 56)
(CILD40) DNAH9 (dynein axonemal heavy chain 9)
(CILD41) GAS2L2 (growth arrest specific 2 like 2)
(CILD42) MCIDAS (multiciliate differentiation and DNA synthesis associated cell cycle protein)
(CILD43) FOXJ1 (forkhead box J1)
(CILD44) NEK10 (NIMA related kinase 10)
(CILD45) TTC12 (tetratricopeptide repeat domain 12)
(CILD46) STK36 (serine/threonine kinase 36)
(CILD47) TP73 (tumor protein p73)
(CILD48) NME5 (NME/NM23 family member 5)
(CILD49) CFAP74 (cilia and flagella associated protein 74)
(CILD50) DNAH7 (dynein axonemal heavy chain 7)
(CILD51) BRWD1 (bromodomain and WD repeat domain containing 1)
(CILD52) DAW1 (dynein assembly factor with WD repeats 1)
(CILD53) CLXN (calaxin)
(CILD54) CFAP54 (cilia and flagella associated protein 54)
(CILD55) CFAP221 (cilia and flagella associated protein 221)

Networks:
DNA replication (nt06509)

Subgroups:
Kartagener syndrome

Classification:
Human diseases in ICD-11 classification > 20 Developmental anomalies > Structural developmental anomalies primarily affecting one body system > Structural developmental anomalies of the respiratory system > LA75  Structural developmental anomalies of lungs
Pathway-based classification of diseases > Replication, repair and transcription > nt06509  DNA replication

Cross-references:
ICD-11: LA75.Y
MeSH: D007619
OMIM: 244400 606763 608644 608647 610852 611884 612444 612518 612649 612650 613193 613807 613808 614017 614679 614874 614935 615067 615294 615444 615451 615481 615482 615500 615504 615505 615872 616037 616481 616726 617091 617092 300991 617577 618063 618254 618300 618449 618695 618699 618781 618801 619436 619466 620032 620197 620356 620438 620570 620642 621125 279000

References:
Bergmann C. Educational paper: ciliopathies. Eur J Pediatr 171:1285-300 (2012) doi:10.1007/s00431-011-1553-z
Leigh MW et al. Clinical and genetic aspects of primary ciliary dyskinesia/Kartagener syndrome. Genet Med 11:473-87 (2009) doi:10.1097/GIM.0b013e3181a53562
Zariwala MA et al. The emerging genetics of primary ciliary dyskinesia. Proc Am Thorac Soc 8:430-3 (2011) doi:10.1513/pats.201103-023SD
Zariwala MA et al. Genetic defects in ciliary structure and function. Annu Rev Physiol 69:423-50 (2007) doi:10.1146/annurev.physiol.69.040705.141301
Brennan SK et al. Emerging Genotype-Phenotype Relationships in Primary Ciliary Dyskinesia. Int J Mol Sci 22:8272 (2021) doi:10.3390/ijms22158272
Pennarun G et al. Loss-of-function mutations in a human gene related to Chlamydomonas reinhardtii dynein IC78 result in primary ciliary dyskinesia. Am J Hum Genet 65:1508-19 (1999) PMID:10577904 [CILD1]
Mitchison HM et al. Mutations in axonemal dynein assembly factor DNAAF3 cause primary ciliary dyskinesia. Nat Genet 44:381-9, S1-2 (2012) PMID:22387996 [CILD2]
Olbrich H et al. Mutations in DNAH5 cause primary ciliary dyskinesia and randomization of left-right asymmetry. Nat Genet 30:143-4 (2002) PMID:11788826 [CILD3]
Olbrich H et al. Recessive HYDIN mutations cause primary ciliary dyskinesia without randomization of left-right body asymmetry. Am J Hum Genet 91:672-84 (2012) PMID:23022101 [CILD5]
Duriez B et al. A common variant in combination with a nonsense mutation in a member of the thioredoxin family causes primary ciliary dyskinesia. Proc Natl Acad Sci U S A 104:3336-41 (2007) PMID:17360648 [CILD6]
Bartoloni L et al. Mutations in the DNAH11 (axonemal heavy chain dynein type 11) gene cause one form of situs inversus totalis and most likely primary ciliary dyskinesia. Proc Natl Acad Sci U S A 99:10282-6 (2002) PMID:12142464 [CILD7]
Loges NT et al. DNAI2 mutations cause primary ciliary dyskinesia with defects in the outer dynein arm. Am J Hum Genet 83:547-58 (2008) PMID:18950741 [CILD9]
Omran H et al. Ktu/PF13 is required for cytoplasmic pre-assembly of axonemal dyneins. Nature 456:611-6 (2008) PMID:19052621 [CILD10]
Castleman VH et al. Mutations in radial spoke head protein genes RSPH9 and RSPH4A cause primary ciliary dyskinesia with central-microtubular-pair abnormalities. Am J Hum Genet 84:197-209 (2009) PMID:19200523 [CILD11 CILD12]
Loges NT et al. Deletions and point mutations of LRRC50 cause primary ciliary dyskinesia due to dynein arm defects. Am J Hum Genet 85:883-9 (2009) PMID:19944400 [CILD13]
Antony D et al. Mutations in CCDC39 and CCDC40 are the major cause of primary ciliary dyskinesia with axonemal disorganization and absent inner dynein arms. Hum Mutat 34:462-72 (2013) PMID:23255504 [CILD14 CILD15]
Mazor M et al. Primary ciliary dyskinesia caused by homozygous mutation in DNAL1, encoding dynein light chain 1. Am J Hum Genet 88:599-607 (2011) PMID:21496787 [CILD16]
Panizzi JR et al. CCDC103 mutations cause primary ciliary dyskinesia by disrupting assembly of ciliary dynein arms. Nat Genet 44:714-9 (2012) PMID:22581229 [CILD17]
Horani A et al. Whole-exome capture and sequencing identifies HEATR2 mutation as a cause of primary ciliary dyskinesia. Am J Hum Genet 91:685-93 (2012) PMID:23040496 [CILD18]
Kott E et al. Loss-of-function mutations in LRRC6, a gene essential for proper axonemal assembly of inner and outer dynein arms, cause primary ciliary dyskinesia. Am J Hum Genet 91:958-64 (2012) PMID:23122589 [CILD19]
Knowles MR et al. Exome sequencing identifies mutations in CCDC114 as a cause of primary ciliary dyskinesia. Am J Hum Genet 92:99-106 (2013) PMID:23261302 [CILD20]
Wirschell M et al. The nexin-dynein regulatory complex subunit DRC1 is essential for motile cilia function in algae and humans. Nat Genet 45:262-8 (2013) PMID:23354437 [CILD21]
Moore DJ et al. Mutations in ZMYND10, a gene essential for proper axonemal assembly of inner and outer dynein arms in humans and flies, cause primary ciliary dyskinesia. Am J Hum Genet 93:346-56 (2013) PMID:23891471 [CILD22]
Hjeij R et al. ARMC4 mutations cause primary ciliary dyskinesia with randomization of left/right body asymmetry. Am J Hum Genet 93:357-67 (2013) PMID:23849778 [CILD23]
Kott E et al. Loss-of-function mutations in RSPH1 cause primary ciliary dyskinesia with central-complex and radial-spoke defects. Am J Hum Genet 93:561-70 (2013) PMID:23993197 [CILD24]
Tarkar A et al. DYX1C1 is required for axonemal dynein assembly and ciliary motility. Nat Genet 45:995-1003 (2013) PMID:23872636 [CILD25]
Austin-Tse C et al. Zebrafish Ciliopathy Screen Plus Human Mutational Analysis Identifies C21orf59 and CCDC65 Defects as Causing Primary Ciliary Dyskinesia. Am J Hum Genet 93:672-86 (2013) PMID:24094744 [CILD26 CILD27]
Knowles MR et al. Mutations in SPAG1 cause primary ciliary dyskinesia associated with defective outer and inner dynein arms. Am J Hum Genet 93:711-20 (2013) PMID:24055112 [CILD28]
Wallmeier J et al. Mutations in CCNO result in congenital mucociliary clearance disorder with reduced generation of multiple motile cilia. Nat Genet 46:646-51 (2014) PMID:24747639 [CILD29]
Jerber J et al. The coiled-coil domain containing protein CCDC151 is required for the function of IFT-dependent motile cilia in animals. Hum Mol Genet 23:563-77 (2014) PMID:24067530 [CILD30]
Jeanson L et al. RSPH3 Mutations Cause Primary Ciliary Dyskinesia with Central-Complex Defects and a Near Absence of Radial Spokes. Am J Hum Genet 97:153-62 (2015) PMID:26073779 [CILD32]
Olbrich H et al. Loss-of-Function GAS8 Mutations Cause Primary Ciliary Dyskinesia and Disrupt the Nexin-Dynein Regulatory Complex. Am J Hum Genet 97:546-54 (2015) PMID:26387594 [CILD33]
El Khouri E et al. Mutations in DNAJB13, Encoding an HSP40 Family Member, Cause Primary Ciliary Dyskinesia and Male Infertility. Am J Hum Genet 99:489-500 (2016) PMID:27486783 [CILD34]
Wallmeier J et al. TTC25 Deficiency Results in Defects of the Outer Dynein Arm Docking Machinery and Primary Ciliary Dyskinesia with Left-Right Body Asymmetry Randomization. Am J Hum Genet 99:460-9 (2016) PMID:27486780 [CILD35]
Paff T et al. Mutations in PIH1D3 Cause X-Linked Primary Ciliary Dyskinesia with Outer and Inner Dynein Arm Defects. Am J Hum Genet 100:160-168 (2017) PMID:28041644 [CILD36]
Imtiaz F et al. Variation in DNAH1 may contribute to primary ciliary dyskinesia. BMC Med Genet 16:14 (2015) PMID:25927852 [CILD37]
Fassad MR et al. C11orf70 Mutations Disrupting the Intraflagellar Transport-Dependent Assembly of Multiple Axonemal Dyneins Cause Primary Ciliary Dyskinesia. Am J Hum Genet 102:956-972 (2018) PMID:29727692 [CILD38]
Bonnefoy S et al. Biallelic Mutations in LRRC56, Encoding a Protein Associated with Intraflagellar Transport, Cause Mucociliary Clearance and Laterality Defects. Am J Hum Genet 103:727-739 (2018) PMID:30388400 [CILD39]
Fassad MR et al. Mutations in Outer Dynein Arm Heavy Chain DNAH9 Cause Motile Cilia Defects and Situs Inversus. Am J Hum Genet 103:984-994 (2018) PMID:30471717 [CILD40]
Bustamante-Marin XM et al. Lack of GAS2L2 Causes PCD by Impairing Cilia Orientation and Mucociliary Clearance. Am J Hum Genet 104:229-245 (2019) PMID:30665704 [CILD41]
Boon M et al. MCIDAS mutations result in a mucociliary clearance disorder with reduced generation of multiple motile cilia. Nat Commun 5:4418 (2014) PMID:25048963 [CILD42]
Wallmeier J et al. De Novo Mutations in FOXJ1 Result in a Motile Ciliopathy with Hydrocephalus and Randomization of Left/Right Body Asymmetry. Am J Hum Genet 105:1030-1039 (2019) PMID:31630787 [CILD43]
Chivukula RR et al. A human ciliopathy reveals essential functions for NEK10 in airway mucociliary clearance. Nat Med 26:244-251 (2020) PMID:31959991 [CILD44]
Thomas L et al. TTC12 Loss-of-Function Mutations Cause Primary Ciliary Dyskinesia and Unveil Distinct Dynein Assembly Mechanisms in Motile Cilia Versus Flagella. Am J Hum Genet 106:153-169 (2020) PMID:31978331 [CILD45]
Edelbusch C et al. Mutation of serine/threonine protein kinase 36 (STK36) causes primary ciliary dyskinesia with a central pair defect. Hum Mutat 38:964-969 (2017) PMID:28543983 [CILD46]
Wallmeier J et al. Mutations in TP73 cause impaired mucociliary clearance and lissencephaly. Am J Hum Genet 108:1318-1329 (2021) PMID:34077761 [CILD47]
Cho EH et al. A nonsense variant in NME5 causes human primary ciliary dyskinesia with radial spoke defects. Clin Genet 98:64-68 (2020) PMID:32185794 [CILD48]
Sha Y et al. Biallelic mutations of CFAP74 may cause human primary ciliary dyskinesia and MMAF phenotype. J Hum Genet 65:961-969 (2020) PMID:32555313 [CILD49]
Wei X et al. Bi-allelic mutations in DNAH7 cause asthenozoospermia by impairing the integrality of axoneme structure. Acta Biochim Biophys Sin (Shanghai) 53:1300-1309 (2021) PMID:34476482 [CILD50]
Guo T et al. Bi-allelic BRWD1 variants cause male infertility with asthenoteratozoospermia and likely primary ciliary dyskinesia. Hum Genet 140:761-773 (2021) PMID:33389130 [CILD51]
Leslie JS et al. Biallelic DAW1 variants cause a motile ciliopathy characterized by laterality defects and subtle ciliary beating abnormalities. Genet Med 24:2249-2261 (2022) PMID:36074124 [CILD52]
Hjeij R et al. Pathogenic variants in CLXN encoding the outer dynein arm docking-associated calcium-binding protein calaxin cause primary ciliary dyskinesia. Genet Med 25:100798 (2023) PMID:36727596 [CILD53]
Zhao X et al. Lack of CFAP54 causes primary ciliary dyskinesia in a mouse model and human patients. Front Med 17:1236-1249 (2023) PMID:37725231 [CILD54]
Bustamante-Marin XM et al. Identification of genetic variants in CFAP221 as a cause of primary ciliary dyskinesia. J Hum Genet 65:175-180 (2020) PMID:31636325 [CILD55]
